Curated lipid reactions of one Mus musculus enzyme (SwissLipids):

1. H2O + 1,2,3-tri-(9Z-octadecenoyl)-sn-glycerol => 1,3-di-(9Z-octadecenoyl)-sn-glycerol + (9Z)-octadecenoate + H+ (RHEA:38388)
2. H2O + 1,2,3-tri-(9Z-octadecenoyl)-sn-glycerol => (9Z)-octadecenoate + 2,3-di-(9Z-octadecenoyl)-sn-glycerol + H+ (RHEA:38392)
3. H2O + 1,2,3-tri-(9Z-hexadecenoyl)-sn-glycerol => (9Z)-hexadecenoate + H+ + 1,3-di-(9Z-hexadecenoyl)-sn-glycerol (RHEA:38396)
4. 1,2,3-tri-(9Z-hexadecenoyl)-sn-glycerol + H2O => H+ + (9Z)-hexadecenoate + 2,3-di-(9Z-hexadecenoyl)-sn-glycerol (RHEA:38400)
5. 1,2,3-tri-(9Z,12Z-octadecadienoyl)-sn-glycerol + H2O => 1,3-di-(9Z,12Z-octadecadienoyl)-sn-glycerol + (9Z,12Z)-octadecadienoate + H+ (RHEA:38404)
6. H2O + 1,2,3-tri-(9Z,12Z-octadecadienoyl)-sn-glycerol => 2,3-di-(9Z,12Z-octadecadienoyl)-sn-glycerol + (9Z,12Z)-octadecadienoate + H+ (RHEA:38408)
7. 1,2,3-tri-(9Z,12Z,15Z-octadecatrienoyl)-sn-glycerol + H2O => (9Z,12Z,15Z)-octadecatrienoate + H+ + 1,3-di-(9Z,12Z,15Z-octadecatrienoyl)-sn-glycerol (RHEA:38412)
8. H2O + 1,2,3-tri-(9Z,12Z,15Z-octadecatrienoyl)-sn-glycerol => H+ + (9Z,12Z,15Z)-octadecatrienoate + 2,3-di-(9Z,12Z,15Z-octadecatrienoyl)-sn-glycerol (RHEA:38416)
9. H2O + 1,3-di-(9Z-octadecenoyl)-2-hexadecanoyl-sn-glycerol => 1,3-di-(9Z-octadecenoyl)-sn-glycerol + hexadecanoate + H+ (RHEA:38420)
10. H2O + 1,3-di-(9Z-octadecenoyl)-2-hexadecanoyl-sn-glycerol => H+ + (9Z)-octadecenoate + 2-hexadecanoyl-3-(9Z-octadecenoyl)-sn-glycerol (RHEA:38432)
11. H2O + 1,2-di-(9Z-octadecenoyl)-3-hexadecanoyl-sn-glycerol => (9Z)-octadecenoate + 1-(9Z-octadecenoyl)-3-hexadecanoyl-sn-glycerol + H+ (RHEA:38424)
12. 1-hexadecanoyl-2,3-di-(9Z-octadecenoyl)-sn-glycerol + H2O => H+ + hexadecanoate + 2,3-di-(9Z-octadecenoyl)-sn-glycerol (RHEA:38428)
13. H2O + 1-hexadecanoyl-2,3-di-(9Z-octadecenoyl)-sn-glycerol => 1-hexadecanoyl-3-(9Z-octadecenoyl)-sn-glycerol + (9Z)-octadecenoate + H+ (RHEA:38648)
14. 1,2-di-(9Z-octadecenoyl)-3-hexadecanoyl-sn-glycerol + H2O => (9Z)-octadecenoate + H+ + 2-(9Z-octadecenoyl)-3-hexadecanoyl-sn-glycerol (RHEA:38644)

Together, these records describe Pnpla2 (Patatin-like phospholipase domain-containing protein 2, Q8BJ56), Mus musculus.